Biotransformation rule bt0443: Cyanohydrin -> Aldehyde (EAWAG-BBD)

Aerobic Likelihood: Very likely
EAWAG-BBD Reaction(s):
- (RS)-alpha-Cyano-3-phenoxybenzyl alcohol (OC(C#N)c1cccc(Oc2ccccc2)c1) => 3-Phenoxybenzaldehyde (O=Cc1cccc(Oc2ccccc2)c1) + HCN; catalysed by no enzyme named; reference: Maloney SE, Maule A, Smith AR. Appl Environ Microbiol (1993) 59(7): 2007-13.
Comments:
Spontaneous hydrolysis based on Shan and Hammock (2001) and R. T. Fomunyam et al. (1985) Food Chem 17:221-225.
Similarities:
bt0030: Nitrile --> Carboxylate
bt0298: substituted Isonitrile --> N-substituted Formamide